Reaction: 1-Phosphatidyl-D-myo-inositol <-> Diacylglycerol + D-myo-Inositol 1,2-cyclic phosphate (SABIO-RK)
KEGG Reaction: R03364